Model of peptidoglycan recycling in Neisseria gonorrhoeae
Mutations in ampG or ampD Affect Peptidoglycan Fragment Release from Neisseria gonorrhoeae . Daniel L. Garcia, et al. J Bacteriol. 2008 Jun;190(11):3799-3807. PMC2395056, F1

Model of peptidoglycan recycling in Neisseria gonorrhoeae. As the bacterial cell grows and divides, the sacculus is remodeled by peptidoglycanases including lytic transglycosylases LtgA and LtgD and amidase AmiC. The liberated PG fragments include 1,6-anhydro PG monomers and free disaccharide. The gonococcal genome was found to encode homologues of multiple PG recycling proteins, and their predicted functions are shown here. PG fragments are taken into the cytoplasm through the AmpG permease to be further degraded by a carboxypeptidase (LdcA), an N-acetylmuramyl-l-alanine amidase (AmpD), and an N-acetylglucosaminidase (NagZ). The order in which these reactions occur in gonococci is not known. The resulting tripeptide is incorporated within the PG biosynthetic pathway leading to UDP-pentapeptide monomers for incorporation into the growing sacculus. The symbols used to represent amino acids and sugar residues were chosen to mirror those used by Jacobs et al. ().
